Type: protein
Organism: Homo sapiens

Curated causal relations that act on it:
- IRX1 (Iroquois-class homeodomain protein IRX-1) increases the expression of [this protein] by transcriptional regulation (indirect).
  Evidence (PMID 20440264; Homo sapiens): We identified a number of target genes by global microarray analysis after IRX1 transfection combined with real-time PCR and chromatin immunoprecipitation assay.  Upregulation of PTGS2, ANPEP, KDR, [this protein], INHBA, ERMAP, RALGPS1 and SPON1 was confirmed.

Regulated entity: UGT8
Identifier: Q16880
Protein name: 2-hydroxyacylsphingosine 1-beta-galactosyltransferase